Organism: Pseudomonas aeruginosa (strain ATCC 15692 / DSM 22644 / CIP 104116 / JCM 14847 / LMG 12228 / 1C / PRS 101 / PAO1)

Member: Diguanylate cyclase DgcP, gene dgcP (PA5487), UniProt Q9HT84, EC 2.7.7.65
  2 GTP = 3',3'-c-di-GMP + 2 diphosphate [RHEA:24898] PMID:25809128
  Cofactors: Mg(2+)
  Location: Cell inner membrane
  Function: Catalyzes the synthesis of cyclic-di-GMP (c-di-GMP) via the condensation of 2 GTP molecules (PubMed:25809128). Cyclic-di-GMP is a second messenger which controls cell surface-associated traits in bacteria (PubMed:25118352). Localizes at the cell poles through interaction with FimV where it increases the local pools of c-di-GMP (By similarity).
  Evidence for the pathway: by similarity
Member: Diguanylate cyclase TpbB, gene tpbB (PA1120), UniProt Q9I4L5, EC 2.7.7.65
  2 GTP => 3',3'-c-di-GMP + 2 diphosphate [RHEA:24898] PMID:20300602, PMID:24278422
  Cofactors: Mg(2+)
  Regulation: Activity is tightly controlled by YfiR, a small periplasmic protein, and the OmpA/Pal-like outer-membrane lipoprotein YfiB (PubMed:20300602, PubMed:22719254). Diguanylate cyclase activity is inhibited by the specific interaction of YfiR with the TpbB periplasmic domain and is activated by YfiB, which releases the YfiR-mediated repression through sequestration of YfiR to the outer membrane (PubMed:20300602, PubMed:22719254). Release of repression leads to a conformational shift in TpbB/YfiN that propagates through the PAS and transmembrane domains to switch the cytoplasmic HAMP domain from an inactive to an active conformation and activate the C-terminal catalytic GGDEF domain (PubMed:22719254, PubMed:24278422). Thus, TpbB/YfiN appears to function by switching between discrete inactive and active functional states depending on the presence or absence of bound YfiR (PubMed:22719254). Activity is also controlled by dephosphorylation of the periplasmic domain by the tyrosine phosphatase TpbA (By similarity). These two mechanisms of regulation could in principle work in parallel or as part of the same regulatory pathway (PubMed:20300602). Does not undergo product feedback inhibition (PubMed:24278422).
  Location: Cell inner membrane; Multi-pass membrane protein
  Function: Catalyzes the synthesis of cyclic-di-GMP (c-di-GMP) via the condensation of 2 GTP molecules.
  Function: Part of the YfiB-TpbB-YfiR (or yfiBNR) system, encoding a tripartite signaling module that modulates intracellular c-di-GMP levels (PubMed:20300602, PubMed:22719254). The system is a key regulator of the small colony variant (SCV) phenotype, and plays an important role in biofilm formation and in vivo persistence (PubMed:20300602). The c-di-GMP produced by TpbB/YfiN stimulates the production of the Pel and Psl exopolysaccharides, which promotes surface attachment, generates an SCV phenotype and confers resistance against phagocytosis (PubMed:20300602).
  Evidence for the pathway: curator inference

Pathway: 3',5'-cyclic di-GMP biosynthesis (purine metabolism) in Pseudomonas aeruginosa (strain ATCC 15692 / DSM 22644 / CIP 104116 / JCM 14847 / LMG 12228 / 1C / PRS 101 / PAO1).
